Organism: Exiguobacterium artemiae (strain DSM 17290 / CCUG 55495 / CIP 109462 / JCM 13490 / 255-15) (Exiguobacterium sibiricum)

Sub-pathway: D-ribose 5-phosphate from D-ribulose 5-phosphate (non-oxidative stage)
Step 1 of 1: Ribose-5-phosphate isomerase A, gene rpiA (Exig_1166), UniProt B1YEE3, EC 5.3.1.6
  aldehydo-D-ribose 5-phosphate = D-ribulose 5-phosphate [RHEA:14657]
  Evidence for the pathway: by sequence model

Sub-pathway: D-glyceraldehyde 3-phosphate and beta-D-fructose 6-phosphate from D-ribose 5-phosphate and D-xylulose 5-phosphate (non-oxidative stage)
Step 2 of 3: Transaldolase, gene tal (Exig_2730), UniProt B1YEL0, EC 2.2.1.2
  D-sedoheptulose 7-phosphate + D-glyceraldehyde 3-phosphate = D-erythrose 4-phosphate + beta-D-fructose 6-phosphate [RHEA:17053]
  Location: Cytoplasm
  Function: Transaldolase involved in the non-oxidative phase in the pentose phosphate pathway. Catalyzes the reversible conversion of sedoheptulose-7-phosphate and D-glyceraldehyde 3-phosphate into erythrose-4-phosphate and beta-D-fructose 6-phosphate. Transaldolase is important for the balance of metabolites in the pentose-phosphate pathway.
  Evidence for the pathway: by sequence model

Pathway: pentose phosphate pathway (carbohydrate degradation) in Exiguobacterium artemiae (strain DSM 17290 / CCUG 55495 / CIP 109462 / JCM 13490 / 255-15) (Exiguobacterium sibiricum).
